Pathway figure: Dysregulation of neural calcium signaling in Alzheimer disease, bipolar disorder and schizophrenia
Paper: Dysregulation of neural calcium signaling in Alzheimer disease, bipolar disorder and schizophrenia. Michael J. Berridge. Prion. 2013 Jan 1;7(1):2-13. PMC3609045
Automatic matches of the figure's words to Homo sapiens gene names (unchecked): GNG4, PLCD1, GNG3, GNG13, GNG12, GRIN2A, GNG5, PLCB4, GNG2, PLCB3, GNGT1, PLCD3, PLCE1, RYR1, GNG11, GRIN3A, GNG8, PLCD4, GNG10, PLCB2, PLCZ1, GRIN2D, GRIN3B, GRIN2C, PLCB1, GRIN1, GRIN2B, GNGT2, PLCG2, GNG7, PLCG1

Caption: Figure 5. Dysregulation of modulatory Ca2+signaling pathways contribute to neural diseases. Hypofunction of the NMDA receptor results in a reduction in the gene transcription necessary to maintain the GABAergic phenotype resulting in schizophrenia. Hyperfunction of the Ins(1,4,5)P3/Ca2+signaling pathway has been linked to both bipolar disorder and Alzheimer disease.
